CCND2 (Homo sapiens): relations recorded in Comparative Toxicogenomics Database
Gene-to-gene relations here were derived automatically, often by joining two papers through a shared chemical. They need not mean that one gene acts on the other.

CCND2 has its expression controlled by AHR; IGF1R [PMID 23094148]; IL2; INS [PMID 28628672]; NOG [PMID 27188386]; TNF; TP53 [PMID 15016801].
CCND2 is affected by 17alpha-ethynylestradiol [PMID 17555576, 26865667]; 17beta-estradiol [PMID 11861973, 23019147, 23094148]; 3-isobutyl-1-methyl-7H-xanthine [PMID 28628672]; 4,4'-sulfonyldiphenol [PMID 25912373, 31601247]; 4-hydroxynon-2-enal [PMID 15607904]; 5-azacytidine [PMID 17016690]; 5-fluorouracil [PMID 15352031]; 8-Br-cAMP [PMID 22079614]; 9,10-anthraquinone [PMID 26915975]; Arsenic [PMID 19945496]; Copper [PMID 20931265, 30911355]; DDT [PMID 25014179]; L-ascorbic acid [PMID 17639512]; LY294002 [PMID 14745455, 15778701]; Lithium [PMID 21878650]; N-acetyl-L-cysteine [PMID 34627931]; Nicotine [PMID 15231866]; Resveratrol [PMID 15122319, 18347188]; Rosiglitazone [PMID 20210794]; S-(1,2-dichlorovinyl)-L-cysteine [PMID 35811015]; Salinomycin [PMID 19682730]; Selenium [PMID 11925459]; Silver [PMID 28959546]; TDZD-8 [PMID 21878650]; Vitamin E [PMID 19244175].
CCND2 is affected by acteoside [PMID 17634406]; aldehyde [PMID 25014914]; all-trans-retinoic acid [PMID 16024653, 20488242, 20507312, 21934132]; antimycin A [PMID 33512557]; belinostat [PMID 26272509, 27188386]; benzo[a]pyrene [PMID 25690898, 27901495]; benzo[a]pyrene diol epoxide I [PMID 20382639]; benzoates [PMID 29472718]; berberine [PMID 16505103]; bis(2-chloroethyl) sulfide [PMID 12884408]; bisphenol A [PMID 26363213, 28628672, 28729173, 29307715, 30036487, 31601247 and 3 more]; bortezomib [PMID 20977926]; butan-1-ol [PMID 29432896]; butanal [PMID 26079696]; calcitriol [PMID 15951637, 16002434, 16847355]; celecoxib [PMID 19428934]; chelator [PMID 30911355]; chloropicrin [PMID 26352163, 28476498]; ciprofibrate [PMID 12649303]; cisplatin [PMID 27392435, 27514524, 27594783]; clofibrate [PMID 12649303]; cobalt dichloride [PMID 19320972]; cyclosporin A [PMID 20106945, 27989131]; desferrioxamine B [PMID 11468187]; dexamethasone [PMID 14618091, 19428934, 28628672].
CCND2 is affected by dioxygen [PMID 27103661]; disodium selenite [PMID 16705456]; diuron [PMID 35967413]; dorsomorphin [PMID 27188386]; doxorubicin [PMID 21040762, 29803840]; ethanol [PMID 21878650, 29432896, 34492310]; everolimus [PMID 16033851]; formaldehyde [PMID 23649840]; fucoidan [PMID 16201850]; geldanamycin [PMID 26705709]; genistein [PMID 23019147, 26865667]; hydrogen peroxide [PMID 21179406]; hydroxyurea [PMID 11468187]; indometacin [PMID 19428934, 28628672]; isobutanol [PMID 29432896]; lamivudine [PMID 15784690]; lead(0) [PMID 31636367]; letrozole [PMID 16033851]; metformin [PMID 29309887]; methotrexate [PMID 21678067]; methyl methanesulfonate [PMID 23649840]; methylarsonous acid [PMID 20886546]; methylmercury chloride [PMID 26272509, 28001369]; microcystin-LR [PMID 33474710]; naphthoquinone [PMID 23811387].
CCND2 is affected by nickel atom [PMID 25583101]; nickel dichloride [PMID 17312168]; niclosamide [PMID 22576131, 27226553, 36318118]; paclitaxel [PMID 29309887]; paracetamol [PMID 22230336, 29067470]; paraquat [PMID 17935786, 28619522]; pentanal [PMID 26079696]; perfluorononanoic acid [PMID 32588087]; pevonedistat [PMID 24634471]; phenobarbital [PMID 19159669, 23091169]; propanal [PMID 26079696]; quercetin [PMID 14715546, 17639512, 22185406, 27514524]; rigosertib [PMID 19198627]; ritonavir [PMID 16174765, 19386116]; silicon dioxide [PMID 23806026]; silver molecular entity [PMID 29703973]; sirolimus [PMID 15070696, 15778701]; sodium arsenite [PMID 12377979, 20886546, 35314868]; sorafenib [PMID 19001435]; sunitinib [PMID 31533062]; teriflunomide [PMID 19174558]; thimerosal [PMID 27188386]; thiosemicarbazone [PMID 20931265]; thymoquinone [PMID 34627931]; trichostatin A [PMID 16009488, 26272509, 26559563].
CCND2 is affected by triclosan [PMID 30510588]; troglitazone [PMID 12649303]; valproic acid [PMID 23179753, 25979313, 26272509, 27188386, 28001369, 29154799]; vorinostat [PMID 27188386]; wortmannin [PMID 14745455]; zearalenone [PMID 17557909, 28965971]; zidovudine [PMID 15784690].
CCND2 is in a complex with BRD4.